myceliothermophin E (cpd39361) in ModelSEED biochemistry

formula C26H37NO2, charge 0; SMILES C/C=C(\C)[C@@H]1C(C)=C[C@]2(C)C[C@H](C)CC[C@H]2[C@@H]1C(=O)C1=C/C(=C/C(C)C)NC1=O; InChIKey TXVWNUBEANXHMB-FXVWVMPXSA-N

ChEBI 167709

Formed in:
- O2 + 3-{[(1S,2R,4aR,6R,8aS)-2-(but-2-en-2-yl)-3,4a,6-trimethyl-1,2,4a,5,6,7,8,8a-octahydronaphthalen-1-yl](hydroxy)methylidene}-5-(2-methylpropyl)-2,3-dihydro-1H-pyrrol-2-one => H2O2 + myceliothermophin E (rxn56284)
- (5Z)-5-(2-methylpropylidene)-3-[(2E,6R,8E,10E,12E)-6,8,10,12-tetramethyltetradeca-2,8,10,12-tetraenoyl]-2,5-dihydro-1H-pyrrol-2-one => myceliothermophin E (rxn56286)